Relations of Homo sapiens PLA2G4A in Comparative Toxicogenomics Database, through Pathway Commons
This database curates links between chemicals and genes. Its gene-to-gene pairs are inferred by rule, often only because both genes are linked to the same chemical, so the cited papers may not show a direct effect.

PLA2G4A catalyses a step that follows the step catalysed by ACE [PMID 14738173, 20850495]; ADRB2 [PMID 17369603, 20850495]; ANXA1 [PMID 20850495, 21777521]; CAT [PMID 10899936, 20850495]; CES1 [PMID 21049984]; CES2 [PMID 21049984]; DUSP1 [PMID 20850495, 21911040]; EGF [PMID 17805209, 20850495]; FADS1; FGF20 [PMID 12360478, 20850495]; GSTM2 [PMID 10905636, 20850495]; GSTM3 [PMID 10905636, 20850495]; HIF1A [PMID 20042640, 20850495]; HMOX1 [PMID 19428335, 20850495, 22155307]; HPGD [PMID 19584167, 20850495]; IL10 [PMID 7582491, 12548226, 20850495]; IL1A [PMID 8218930, 15167967, 20850495, 21513769]; IL1B [PMID 1515551, 7582491, 9266823, 11229466, 11854442, 12512699 and 25 more]; NOS2 [PMID 20850495, 21147091]; PDGFA [PMID 19201774, 20850495]; PLA2G5 [PMID 9495842]; PLD1 [PMID 8530346, 9140189, 9582313, 9761774, 12359733, 17640750 and 2 more]; PLD2 [PMID 8530346, 9140189, 9582313, 9761774, 12359733, 17640750 and 2 more]; PTGES [PMID 17369862, 19428335, 20042640, 20850495]; PTGES2 [PMID 20850495].
PLA2G4A catalyses a step that follows the step catalysed by PTGS1 [PMID 10231640, 10718109, 14508638, 16894348, 17084486, 19751497 and 1 more]; PTGS2 [PMID 7575673, 8621535, 8662662, 9266823, 9705326, 10231640 and 54 more]; SIRT1 [PMID 20844277, 20850495, 23257246]; SOD2 [PMID 14514642, 20850495]; TNF [PMID 1515551, 1993070, 9576062, 12743569, 15489888, 16492401 and 9 more]; VEGFA [PMID 20850495, 21681689].
PLA2G4A controls consumption of leukotriene B4 [PMID 11741884].
PLA2G4A has its expression controlled by EGFR [PMID 20850495]; ELAVL1 [PMID 21391979]; NOG [PMID 27188386]; TGFB1 [PMID 30165855].
PLA2G4A has its state changed by AQP7 [PMID 11972053, 32406909]; AQP9 [PMID 11972053, 19341753, 32406909]; AS3MT [PMID 28537708, 32406909]; CTSL [PMID 23968587, 32406909]; GSTO1 [PMID 16930657, 32406909]; PNP [PMID 12928150, 19248796, 32406909]; SLCO1B1 [PMID 16479312, 32406909].
PLA2G4A is affected by 1-(5-Isoquinolinesulfonyl)-2-Methylpiperazine [PMID 18938131]; 17beta-estradiol [PMID 30165855, 32145629, 36828454]; 2,2',5,5'-tetrachlorobiphenyl [PMID 16290172]; 2,3,7,8-tetrachlorodibenzodioxine [PMID 17942748, 18938131, 19162293, 19933214, 21964420, 22430074 and 5 more]; 2-(2-amino-3-methoxyphenyl)chromen-4-one [PMID 20850495]; 2-palmitoylglycerol [PMID 37199045]; 3,3',4,4',5-pentachlorobiphenyl [PMID 23994337, 35618242]; 4,4'-sulfonyldiphenol [PMID 34186270]; 6alpha-methylprednisolone [PMID 20573295]; AACOCF3 [PMID 18938131, 19162293]; Copper [PMID 30911355]; FR900359 [PMID 37730182]; Licochalcone B [PMID 33647349]; N-Acetyl-S-(1,2-dichlorovinyl)-cysteine [PMID 16844155]; N-[2-(4-bromocinnamylamino)ethyl]isoquinoline-5-sulfonamide [PMID 18938131]; Omeprazole [PMID 25797602]; Resveratrol [PMID 23557933]; SB 203580 [PMID 19959817]; SB-202190 [PMID 25797602]; aflatoxin B1 [PMID 27153756]; all-trans-retinoic acid [PMID 21934132, 33167477]; aluminium sulfate (anhydrous) [PMID 15961160]; arachidonic acid [PMID 15878913]; arsenite(3-) [PMID 23974009, 32406909]; beclomethasone [PMID 15337628, 20573295].
PLA2G4A is affected by belinostat [PMID 26272509, 27188386]; benzene [PMID 33064461]; benzo[a]pyrene [PMID 20064835, 22316170, 34015484]; benzo[b]fluoranthene [PMID 25956473]; beta-D-glucosamine 6-sulfate [PMID 21877189]; bisphenol A [PMID 29933238, 30951980, 31715268]; budesonide [PMID 15337628]; cadmium sulfate [PMID 18654764]; capsaicin [PMID 19959817]; carbamazepine [PMID 15312812]; chelator [PMID 30911355]; cisplatin [PMID 27392435]; cobalt dichloride [PMID 18654764, 19376846]; cyclosporin A [PMID 20106945]; dexamethasone [PMID 9609743, 10874129, 20573295]; dioxygen [PMID 26516004]; diphenhydramine [PMID 9609743]; dorsomorphin [PMID 27188386]; doxorubicin [PMID 29803840]; entinostat [PMID 26272509, 27188386]; flurbiprofen [PMID 15878913]; fluticasone [PMID 15753895]; genistein [PMID 22228119]; histamine [PMID 9609743]; lead nitrate [PMID 20850495].
PLA2G4A is affected by lead(II) chloride [PMID 18654764]; lipopolysaccharide [PMID 20573295, 21391979, 21877189, 29248447]; melittin [PMID 21456063]; mercury dibromide [PMID 26272509, 27188386]; methyl methanesulfonate [PMID 23649840]; nifedipine [PMID 18938131, 19162293, 23583884]; p-chloromercuribenzoic acid [PMID 26272509, 27188386]; panobinostat [PMID 26272509, 27188386]; paracetamol [PMID 29067470, 33387578]; phenylmercury acetate [PMID 26272509, 27188386]; prednisolone [PMID 20573295]; progesterone [PMID 18070364, 19690047]; prostaglandin E2 [PMID 15878913]; ribonucleotide; silicon dioxide [PMID 23623845, 25895662, 28425640]; sodium arsenite [PMID 22714537, 28595984, 34032870]; sodium chloride [PMID 23634900]; sodium dodecyl sulfate [PMID 31734321]; temozolomide [PMID 31758290]; tert-butyl hydroperoxide [PMID 15336504]; triamcinolone acetonide [PMID 15337628]; trichostatin A [PMID 24935251, 26272509, 27188386]; troglitazone [PMID 18155510]; tyrphostin AG 1478 [PMID 20850495]; valproic acid [PMID 17594078, 23179753, 23527032, 24383497, 24935251, 25979313 and 3 more].
PLA2G4A is affected by vorinostat [PMID 26272509, 27188386].
PLA2G4A is in a complex with G3BP1.